Characterised fungal biosynthetic genes: rugulosin A (FunBGCs)

Organism: Talaromyces sp. YE3016

Genes, in cluster order
- rugD1 (QZS37284.1; 578 aa, +): alpha-glucosidase RugD1
- rugD2 (QZS37284.1; 506 aa, +): transcription factor RugD2

References: PMID 34432466